Relations of Homo sapiens NUP133 in Comparative Toxicogenomics Database, through Pathway Commons
Pathway Commons computed the links between genes from records about chemicals. Many just mean that two genes share a chemical or a treatment in the cited papers.

NUP133 has its state changed by AQP7 [PMID 11972053, 32406909]; AQP9 [PMID 11972053, 19341753, 32406909]; AS3MT [PMID 28537708, 32406909]; CTSL [PMID 23968587, 32406909]; GSTO1 [PMID 16930657, 32406909]; PNP [PMID 12928150, 19248796, 32406909]; SLCO1B1 [PMID 16479312, 32406909].
NUP133 is affected by (-)-epigallocatechin 3-gallate [PMID 22079256]; 17beta-estradiol [PMID 11179685]; 2,3,7,8-tetrachlorodibenzodioxine [PMID 11179685]; 2-methylcholine [PMID 21179406]; 3,3'-diindolylmethane [PMID 11179685]; N(alpha)-methyl-L-tryptophan [PMID 31054353]; Resveratrol [PMID 23557933]; aflatoxin B1 [PMID 27153756]; all-trans-retinoic acid [PMID 33167477]; arsenite(3-) [PMID 32406909]; bisphenol A [PMID 34186270, 37567409]; caffeine [PMID 35688186]; calcitriol [PMID 16002434]; copper(II) sulfate [PMID 19549813]; doxorubicin [PMID 29803840]; ivermectin [PMID 32959892]; ochratoxin A [PMID 29098329]; ozone [PMID 35430440]; paracetamol [PMID 21420995]; potassium chromate [PMID 22079256]; rotenone [PMID 33512557]; sulindac sulfide [PMID 12734198]; sunitinib [PMID 31533062].
NUP133 is in a complex with G3BP1.